Kinetic measurements of one enzymatic reaction
Arabidopsis thaliana: 22alpha-hydroxysteroid 23-monooxygenase (EC 1.14.14.147), CYP90D1 (Q94IA6). Source: C-23 hydroxylation by Arabidopsis CYP90C1 and CYP90D1 reveals a novel shortcut in brassinosteroid biosynthesis (PMID 17138693).
  - forward direction
Arabidopsis thaliana: 22alpha-hydroxysteroid 23-monooxygenase (EC 1.14.14.147), CYP90C1 (Q9M066). Source: C-23 hydroxylation by Arabidopsis CYP90C1 and CYP90D1 reveals a novel shortcut in brassinosteroid biosynthesis (PMID 17138693).
  - forward direction

Reaction: H+ + NADPH + O2 + 3-epi-6-Deoxocathasterone <-> H2O + NADP+ + 6-Deoxotyphasterol (SABIO-RK)